# Alkyl sulfate
KEGG compound C02000

## Properties
Formula: HSO4R

## Reactions
Alcohol + 3'-Phosphoadenylyl sulfate <=> Alkyl sulfate + Adenosine 3',5'-bisphosphate (R00629, EC 2.8.2.2)
Alkyl sulfate + 2-Oxoglutarate + Oxygen <=> Aldehyde + Succinate + CO2 + Sulfate (R12778, EC 1.14.11.77)
Alkyl sulfate + H2O <=> Alcohol + Sulfate (R12797, EC 3.1.6.21)

## Comment
Generic compound in reaction hierarchy

## Cross-references
PubChem: 5096
